L-lysine biosynthesis via DAP pathway in Azoarcus olearius

Class: Amino-acid biosynthesis

Sub-pathway: (S)-tetrahydrodipicolinate from L-aspartate
Step 3 of 4: 4-hydroxy-tetrahydrodipicolinate synthase, gene dapA (azo1096), UniProt A1K4F8, EC 4.3.3.7
  L-aspartate 4-semialdehyde + pyruvate = (2S,4S)-4-hydroxy-2,3,4,5-tetrahydrodipicolinate + H2O + H(+) [RHEA:34171]
  Location: Cytoplasm
  Function: Catalyzes the condensation of (S)-aspartate-beta-semialdehyde [(S)-ASA] and pyruvate to 4-hydroxy-tetrahydrodipicolinate (HTPA).
  Evidence for the pathway: by sequence model

Sub-pathway: LL-2,6-diaminopimelate from (S)-tetrahydrodipicolinate (succinylase route)
Step 1 of 3: 2,3,4,5-tetrahydropyridine-2,6-dicarboxylate N-succinyltransferase, gene dapD (azo2005), UniProt A1K717, EC 2.3.1.117
  (S)-2,3,4,5-tetrahydrodipicolinate + succinyl-CoA + H2O = (S)-2-succinylamino-6-oxoheptanedioate + CoA [RHEA:17325]
  Location: Cytoplasm
  Evidence for the pathway: by sequence model
Step 3 of 3: Succinyl-diaminopimelate desuccinylase, gene dapE (azo2007), UniProt A1K719, EC 3.5.1.18
  N-succinyl-(2S,6S)-2,6-diaminopimelate + H2O = (2S,6S)-2,6-diaminopimelate + succinate [RHEA:22608]
  Cofactors: Zn(2+), Co(2+)
  Evidence for the pathway: by sequence model

Sub-pathway: DL-2,6-diaminopimelate from LL-2,6-diaminopimelate
Step 1 of 1: Diaminopimelate epimerase, gene dapF (azo0594), UniProt A1K306, EC 5.1.1.7
  (2S,6S)-2,6-diaminopimelate = meso-2,6-diaminopimelate [RHEA:15393]
  Location: Cytoplasm
  Evidence for the pathway: by sequence model
